Tmed9 (MGI:MGI:1914761)
GO-CAM causal activity model. Organism: Mus musculus.

Other statements:
- Tmed9 (located in synaptic vesicle) [direct assay: PMID 25438880]